Helq (MGI:MGI:2176740)
Organism: Mus musculus
Type: Gene Ontology causal activity model

Annotated activities:
- Helq acts causally upstream of or within DNA metabolic process [PMID 11751861]
- Helq has single-stranded DNA helicase activity [PMID 11751861]
Other statements:
- Helq (part of single-stranded DNA-dependent ATP-dependent DNA helicase complex) [PMID 11751861]